Curated chemical-gene interactions, Comparative Toxicogenomics Database
Organism: Homo sapiens

The compound results in increased activity of protein:
- HSF1 (PMID 34170685)

Compound: japonicone A (MeSH C585467)
